RHEA:78071: a 2-acyl-sn-glycerol 3-phosphate + H2O = a 2-acylglycerol + phosphate

Left side:
- a 2-acyl-sn-glycerol 3-phosphate [2-acyl-sn-glycero-3-phosphate(2−)]: CHEBI:64982; formula C4H6O7PR, charge -2; SMILES *C(=O)O[C@H](CO)COP(=O)([O-])[O-]
- H2O [water]: CHEBI:15377; formula H2O, charge 0; SMILES O
Right side:
- a 2-acylglycerol [2-monoglyceride]: CHEBI:17389; formula C4H7O4R, charge 0; SMILES [1*]C(=O)OC(CO)CO
- phosphate [hydrogenphosphate]: CHEBI:43474; formula HO4P, charge -2; SMILES O=P([O-])([O-])O
Reaction SMILES (left to right): *C(=O)O[C@H](CO)COP(=O)([O-])[O-].[H]O[H]>>[1*]C(=O)OC(CO)CO.O=P([O-])([O-])O
Status: preliminary, chemically balanced.
Specific form of: a monoacyl-sn-glycero-3-phosphate + H2O = a monoacylglycerol + phosphate (RHEA:46736)
